Text mining of the figure suggests these Homo sapiens genes: IMPA1, BRAP, PURA, EMP2, NT5C2, PURB, APRT, MFAP1, TMED9

Caption: Biosynthetic pathway of AMP and GMP (Adapted with permission.[ 73 ] Copyright, The KEGG database)
Paper: Purine Chemistry in the Early RNA World at the Origins of Life: From RNA and Nucleobases Lesions to Current Key Metabolic Routes. Jean‐Luc Décout, et al. Chembiochem. 2025 Apr 16;26(11). PMC12135143, S2
Pathway figure: Biosynthetic pathway of AMP and GMP (Adapted with permission
